Organism: Mus musculus
Source: MouseCyc (gene list; steps from MetaCyc)

Reaction steps:
1. H+ + L-citrulline + phosphate <=> L-ornithine + carbamoyl phosphate (EC 2.1.3.3)
2. carbamoyl phosphate + ADP <=> carbamate + ATP (EC 2.7.2)
3. carbamate + 2 H+ => CO2 + ammonium (EC 4.2.1.104; spontaneous)

Genes (1): Otc

Pathway name: citrulline degradation

Identifier: CITRULLINE-DEG-PWY
Pathway class: Other Amino Acid Degradation
Part of: L-arginine degradation V (arginine deiminase pathway)
Expected taxonomic range: Archaea; Eukaryota; Bacteria
Key reactions: ornithine carbamoyltransferase, catabolic
References: PMID 15939575, 10733246, 10359490, 12706792, 977548, 690081, 2843090, 5903088, 10987149, 11575720, 3806049, 6312311, 8278506, 5335895, 4436643, 10561504, 5911610, 12999794, 2228433, 6303241, 3129535, 126306, 6438064, 100070, 8914525, 7866382

Summary (from the reference record of this pathway):
The citrulline degradation pathway is widely distributed among prokaryotic organisms, often associated with the degradation of arginine into citrulline (see L-arginine degradation V (arginine deiminase pathway)), it has been detected in lactic bacteria [PMID 10359490, 10733246, 15939575], bacilli [PMID 4436643, 690081], Pseudomonas spp. [PMID 6438064, 3129535], Aeromonas spp. [PMID 6303241], clostridia [PMID 12999794, 5335895], Mycoplasma spp. [PMID 5911610, 126306, 6438064, 3806049], streptococci [PMID 2843090], Spiroplasma spp. [Igwebe78], Spirochaeta spp. [PMID 977548], halobacteria [PMID 5903088], and cyanobacteria [PMID 100070].

In addition, the pathway is also present in some primitive eukaryotic protozoans, including Trichomonas vaginalis [PMID 6312311], Tritrichomonas suis [PMID 7866382], Hexamita inflata [PMID 12706792], and Giardia intestinalis, in which it plays a significant role in energy metabolism, providing a route for anaerobic substrate level phosphorylation [PMID 2228433].

The enzymes of this pathway, as well as arginine deiminase, have also been found in Arabidopsis thaliana col, and it was shown that Arabidopsis chloroplasts can metabolize arginine and citrulline all the way to CO2. However, since Arabidopsis rarely encounters exogenous citrulline, it is thought that in this organism the pathway may serve as a means for extracting nitrogen from endogenous sources [PMID 8278506]. The ornithine carbamoyltransferase (OTC) has been identified from a T-DNA-tagged mutant of Arabidopsis and has been shown to be encoded by a gene that overlaps with another, unrelated gene (AUL1), one of the rare cases of gene convergence observed in Arabidopsis thaliana [PMID 10561504]. Ornithine carbamoyltransferase has also been cloned from other plant sources such as Pisum sativum [PMID 8914525] and Canavalia lineata [PMID 10987149] [PMID 11575720].

Bacteria that employ this pathway use the enzyme ornithine carbamoyltransferase to convert L-citrulline to L-ornithine and carbamoyl-phosphate. The later is then broken into ammonia and CO2 in an ATP-forming reaction, catalyzed by the enzyme carbamate kinase, providing the bacteria with energy, carbon and nitrogen.

While this pathway is a subset of the arginine deiminase pathway, some of the organisms that employ it lack the enzyme arginine deiminase (for example, Oenococcus oeni [PMID 15939575]), and thus are not able to utilize arginine, making this a distinct pathway.
